Increased, Catabolism of Muscle Protein leads to Decreased, Body Weight
Key event relationship 885, AOP-Wiki
Upstream event: Increased, Catabolism of Muscle Protein
Downstream event: Decreased, Body Weight

Taxa (evidence): human (high)
Life stages: Adults (high), Juvenile (high)
Sex: Male (high), Female (high)

Part of:
- Antagonist binding to PPARα leading to body-weight loss (AOP 6)

Description:
After two to three days of fasting in humans, dietary glucose has been long-since expended and contribution to blood glucose from glycogen metabolism is reduced to zero (Cahill 2006). At this point, about two fifths of fatty acid metabolism in the whole body is dedicated to hepatic ketogenesis, largely in support of the energy demands of the brain, however the brain is still significantly supported by glucose derived from gluconeogenesis (Cahill 2006). PPARα knockout mice that were either fasted or exercised to exhaustion had diminished capacity for maintaining energetic substrates in serum (glucose and lactate) while showing diminished capacity for fatty acid oxidation (serum nonesterified fatty acids) and decreased ketogenesis resulting in hypoketonemia (decreased serum β-hydroxybutyrate) relative to wild types (Muoio et al 2002). As fatty acid stores are depleted or become unusable (as in the PPARα knockout condition described above), gluconeogenesis from other substrates becomes increasingly important including muscle protein catabolism in situ for supporting muscle function as well as releasing glutamine (Marliss et al 1971) and alanine (Felig et al 1970A) which can be recycled to glucose by gluconeogenesis in the kidney (Goodman et al 1966, Kashiwaya et al 1994, Cahill 2006). Renal gluconeogenesis from glutamine and alanine supports two fifths of new glucose production while the remaining three fifths is produced in liver from, (a) alanine derived from muscle and nonhepatic splanchnic bed, (b) recycled lactate and pyruvate from red blood cells and renal medulla, (c) glycerol from adipose lipolysis and (d) small amounts of β-hydroxybutyrate are recycled to glucose (Cahill 2006). Blood concentrations of alanine exert control over hepatic glucose production and thus also represent a diagnostic of alanine contribution from muscle to support gluconeogenesis (Cahill 2006, Felig et al 1970B). In prolonged starvation events, the catabolism of muscle protein (KE6) for gluconeogenesis in order to support systemic energy needs results in loss of muscle mass which contributes to loss of overall body weight. Although it has not yet been investigated experimentally, it is plausible based on the results described above for Muoio et al (2002) that diminished PPARα signaling capacity could exacerbate muscle wasting in long-term fasting and/or malnutrition events.
Dynamic energy budget theory has provided useful insights on how organisms take up, assimilate and then allocate energy to various fundamental biological processes including maintenance, growth, development and reproduction (Nisbet et al 2000). Regarding energy allocation, somatic maintenance (maintaining homeostasis) must first be met before then growth may occur, followed by maturation and then finally, surplus energy is dedicated to reproduction (Nisbet et al 2000). If somatic maintenance cannot be sustained, energy substrates must be generated using standing biomass from non-essential organs, such as skeletal muscle, to maintain homeostasis ultimately leading to the ultimate AO of weight loss (Cahill 2006). As an example of the importance of energy allocation to ecological fitness, a review by Martin et al (1987) demonstrated that energy availability (availability of food) was the predominant limiting factor in reproductive success and survival for both young and parents in a broad life history review for bird species. This is a likely scenario for many organisms.

Weight of evidence:
Given the evidence described above, the KER for the KE, “increased, catabolism of muscle protein” -> the AO, “decreased body weight”, received a “strong” weight of evidence score given that catabolism and thus loss of muscle mass to sustain systemic energy requirements has been broadly documented as a source of body weight loss (Cahill 2006).

Biological plausibility:
Biological plausibility of this KER is strong given the supporting relationships cited in the literature described in the previous bullets above.

Empirical evidence:
Include consideration of temporal concordance here
During starvation, the loss of muscle mass to sustain systemic energy requirements has been broadly documented as a source of body weight loss (Cahill 2006). Body weight loss can occur via component weight loss from nearly all organ systems. In starvation conditions, loss of muscle mass is essentially always connected to overall body-weight loss. Regarding temporal concordance, the process is reversed after feeding resumes.

Uncertainties and inconsistencies:
No uncertainties presented.

Known modulating factors:
Availability of alternative energy substrates may chance the dynamics of this KER.

Quantitative understanding:
Is it known how much change in the first event is needed to impact the second? Are there known modulators of the response-response relationships? Are there models or extrapolation approaches that help describe those relationships?
Specific thresholds for translating the KE, “increased, catabolism of muscle protein” -> the AO, “decreased body weight” are species specific. Models for investigating these relationships are available including dynamic energy budget models (Nisbet et al 2000) as well as variety of detailed caloric models for humans.

Response-response relationship:
Unknown.

Time scale:
The timescale is dependent on availability of alternative energy reserves including glycogen and fatty acids to support systemic energy metabolism.

Feedback loops:
Ketogenesis diminishes after transition from a fasted state to a fed state.

Taxonomic applicability:
This KER is generally applicable to animal systems.

References:
Cahill GF, Jr. Fuel metabolism in starvation. Annu Rev Nutr 2006, 26:1-22.
Felig P, Pozefsky T, Marliss E, Cahill GF, Jr.: Alanine: key role in gluconeogenesis. Science 1970A, 167(3920):1003-1004.
Felig P, Marliss E, Pozefsky T, Cahill GF, Jr.: Amino acid metabolism in the regulation of gluconeogenesis in man. Am J Clin Nutr 1970B, 23(7):986-992.
Kashiwaya Y, Sato K, Tsuchiya N, Thomas S, Fell DA, Veech RL, Passonneau JV: Control of glucose utilization in working perfused rat heart. J Biol Chem 1994, 269(41):25502-25514.
Marliss EB, Aoki TT, Pozefsky T, Most AS, Cahill GF: Muscle and splanchnic glutamine and glutamate metabolism in postabsorptive and starved man. J Clin Invest 1971, 50(4):814-817.
Martin TE: Food as a limit on breeding birds: a life-history perspective. Annu Rev Ecol Syst 1987:453-487.
Muoio, D.M., MacLean, P.S., Lang, D.B., Li, S., Houmard, J.A., Way, J.M., Winegar, D.A., Corton, J.C., Dohm, G.L., Kraus, W.E., 2002. Fatty acid homeostasis and induction of lipid regulatory genes in skeletal muscles of peroxisome proliferator-activated receptor (PPAR) alpha knock-out mice. Evidence for compensatory regulation by PPAR delta. J. Biol. Chem. 277, 26089-26097.
Nisbet R, Muller E, Lika K, Kooijman S: From molecules to ecosystems through dynamic energy budget models. J Anim Ecol 2000, 69(6):913-926.